Pathway figure: ROCK signaling pathway with focus on survival and regeneration
Paper: ROCKing Regeneration: Rho Kinase Inhibition as Molecular Target for Neurorestoration. Lars Tönges, et al. Front Mol Neurosci. 2011;4:39. PMC3207219, F1
Text mining of the figure suggests these Homo sapiens genes: LPA, CNTF, MAG, RHOA, PTEN, TSC1, TSC2, RHEB, LINGO1

Caption: The ROCK signaling pathway with focus on survival and regeneration. Nogo, MAG, OMgp present on the surface of oligodendrocytes confer their inhibitory activity via a trimeric receptor complex comprising NgR1, LINGO-1, and p75NTR to activate RhoA. Sema5A and several Ephrins can also contribute to RhoA activation via their plexin or Eph receptors, respectively. Additionally, G protein-coupled receptor (GPCR) stimulation by lysophosphatidic acid (LPA) or sphingosine-1 phosphate (S1P) results in the activation of the small GTPase RhoA. GTP-bound RhoA further activates ROCK to phosphorylate several substrates that are involved in regulation of cell shape and motility but also in survival pathways. Caspase-3 and granzyme B are able to proteolytically cleave and thus activate ROCK. Myosin light chain (MLC) is a substrate of activated ROCK and its phosphorylation results in actomyosin contraction. In addition ROCK can inactivate MLC phosphatase (MLCP) and thus indirectly regulate MLC phosphorylation. Being a serine/threonine kinase, ROCK can activate LIM kinase-1 (LIMK1) that then inactivates cofilin/actin depolymerizing factor (ADF) by phosphorylation promoting actin filament stabilization. The phosphorylation of ERM proteins leads to Actin-membrane linkage. Adducin is a protein that after activation binds to f-actin promoting the association of spectrin and f-actin and thus assembling the actin network. Another downstream target of ROCK is PTEN, which negatively regulates Akt/PKB signaling by antagonizing PIP3. If active, Akt in turn activates Rheb because of inhibition of Tsc1/2, and subsequently stimulates mTORC1, which finally leads to an enhancement of general translation with an increase in protein synthesis and cell. ROCK1 may also physically interact with Tsc2.
